7 reactions in ModelSEED biochemistry, ordered through shared intermediates.

1. UDP-N-acetylglucosamine + Undecaprenylphosphate <=> UMP + Undecaprenyl diphospho N-acetyl-glucosamine
  UDP-N-acetyl-D-glucosamine:undecaprenyl-phosphate N-acetyl-D-glucosamine phosphotransferase, rxn08040; EC 2.7.8.33
2. Undecaprenyl diphospho N-acetyl-glucosamine <=> N-Acetyl-alpha-D-galactosaminyl-diphospho-ditrans,octacis-undecaprenol
  N-acetyl-alpha-D-glucosaminyl-diphospho-ditrans,octacis-undecaprenol 4-epimerase, rxn40323; EC 5.1.3.26; dG'0 0.0 +/- 0.0 kcal/mol (eQuilibrator)
3. N-Acetyl-alpha-D-galactosaminyl-diphospho-ditrans,octacis-undecaprenol + UDP-GalNAc <=> UDP + H+ + alpha-D-GalNAc-(1->3)-alpha-D-GalNAc-diphospho-ditrans,octacis-undecaprenol
  unnamed reaction, rxn42570; EC 2.4.1.306; dG'0 -2.1 +/- 0.5 kcal/mol (eQuilibrator)
4. UDP-D-galactopyranose + alpha-D-GalNAc-(1->3)-alpha-D-GalNAc-diphospho-ditrans,octacis-undecaprenol <=> UDP + H+ + beta-D-Gal-(1->3)-alpha-D-GalNAc-(1->3)-alpha-D-GalNAc-diphospho-ditrans,octacis-undecaprenol
  unnamed reaction, rxn40770; EC 2.4.1.122; dG'0 -1.5 +/- 0.5 kcal/mol (eQuilibrator)
5. GDP-beta-L-fucose + beta-D-Gal-(1->3)-alpha-D-GalNAc-(1->3)-alpha-D-GalNAc-diphospho-ditrans,octacis-undecaprenol <=> GDP + H+ + alpha-L-Fuc-(1->2)-beta-D-Gal-(1->3)-alpha-D-GalNAc-(1->3)-alpha-D-GalNAc-diphospho-ditrans,octacis-undecaprenol
  unnamed reaction, rxn40627; EC 2.4.1.308; dG'0 -2.1 +/- 0.6 kcal/mol (eQuilibrator)
6. UDP-D-galactopyranose + alpha-L-Fuc-(1->2)-beta-D-Gal-(1->3)-alpha-D-GalNAc-(1->3)-alpha-D-GalNAc-diphospho-ditrans,octacis-undecaprenol <=> UDP + H+ + alpha-D-Gal-(1->3)-(alpha-L-Fuc-(1->2))-beta-D-Gal-(1->3)-alpha-D-GalNAc-(1->3)-alpha-D-GalNAc-diphospho-ditrans,octacis-undecaprenol
  unnamed reaction, rxn47081; EC 2.4.1.309
7. UDP-N-acetylglucosamine + di-trans,poly-cis-Undecaprenyl phosphate <=> UMP + Undecaprenyl diphospho N-acetyl-glucosamine
  WecA, rxn19774; EC 2.7.8.33

Name of this MetaCyc pathway: Escherichia coli serotype O86 O-antigen biosynthesis
Classes: O-Antigen Biosynthesis; Lipopolysaccharide Biosynthesis; Cell Structure Biosynthesis; Glycan Pathways